cytokine
Organism: Homo sapiens
Source: iTALK

Ligand -> receptor pairs (+ joins subunits):
- CCL11 -> ACKR2
- CCL11 -> ACKR4
- CCL11 -> CCR2
- CCL11 -> CCR3
- CCL11 -> CCR5
- CCL11 -> CXCR3
- CCL13 -> ACKR2
- CCL13 -> ACKR4
- CCL13 -> CCR1
- CCL13 -> CCR2
- CCL13 -> CCR3
- CCL13 -> CCR5
- CCL13 -> CCR9
- CCL13 -> CXCR3
- CCL14 -> ACKR2
- CCL14 -> CCR1
- CCL14 -> CCR3
- CCL14 -> CCR5
- CCL15 -> CCR1
- CCL15 -> CCR3
- CCL16 -> CCR1
- CCL16 -> CCR2
- CCL16 -> CCR5
- CCL16 -> CCR8
- CCL16 -> HRH4
- CCL17 -> CCR4
- CCL17 -> CCR8
- CCL17 -> DARC
- CCL18 -> C14orf1
- CCL19 -> ACKR2
- CCL19 -> ACKR4
- CCL19 -> CCR10
- CCL19 -> CCR7
- CCL19 -> CCRL2
- CCL19 -> CXCR3
- CCL1 -> CCR8
- CCL20 -> CCR6
- CCL20 -> CXCR3
- CCL21 -> ACKR2
- CCL21 -> ACKR4
- CCL21 -> CCR7
- CCL21 -> CXCR3
- CCL22 -> CCR4
- CCL23 -> CCR1
- CCL24 -> CCR2
- CCL24 -> CCR3
- CCL25 -> ACKR2
- CCL25 -> ACKR4
- CCL25 -> CCR10
- CCL25 -> CCR9
- CCL26 -> CCR1
- CCL26 -> CCR2
- CCL26 -> CCR3
- CCL27 -> ACKR2
- CCL27 -> CCR10
- CCL28 -> ACKR2
- CCL28 -> CCR10
- CCL28 -> CCR3
- CCL2 -> ACKR2
- CCL2 -> ACKR4
- CCL2 -> CCR1
- CCL2 -> CCR10
- CCL2 -> CCR2
- CCL2 -> CCR3
- CCL2 -> CCR4
- CCL2 -> CCR5
- CCL2 -> DARC
- CCL3L1 -> CCR1
- CCL3L1 -> CCR3
- CCL3L1 -> CCR5
- CCL3L3 -> ACKR2
- CCL3L3 -> CCR5
- CCL3 -> ACKR2
- CCL3 -> CCR1
- CCL3 -> CCR3
- CCL3 -> CCR4
- CCL3 -> CCR5
- CCL4 -> ACKR2
- CCL4 -> CCR1
- CCL4 -> CCR3
- CCL4 -> CCR5
- CCL4 -> CCR8
- CCL5 -> ACKR2
- CCL5 -> ACKR4
- CCL5 -> CCR1
- CCL5 -> CCR3
- CCL5 -> CCR4
- CCL5 -> CCR5
- CCL5 -> CXCR3
- CCL5 -> DARC
- CCL5 -> GPR75
- CCL5 -> SDC1
- CCL5 -> SDC4
- CCL7 -> ACKR2
- CCL7 -> ACKR4
- CCL7 -> CCR1
- CCL7 -> CCR10
- CCL7 -> CCR2
- CCL7 -> CCR3
- CCL7 -> CCR5
- CCL7 -> CXCR3
- CCL7 -> DARC
- CCL8 -> ACKR2
- CCL8 -> ACKR4
- CCL8 -> CCR1
- CCL8 -> CCR2
- CCL8 -> CCR3
- CCL8 -> CCR5
- CCL8 -> DARC
- CX3CL1 -> CX3CR1
- CXCL10 -> CCR3
- CXCL10 -> CXCR3
- CXCL10 -> SDC4
- CXCL11 -> ACKR3
- CXCL11 -> CCR3
- CXCL11 -> CXCR3
- CXCL12 -> ACKR3
- CXCL12 -> CCR4
- CXCL12 -> CD4
- CXCL12 -> CXCR3
- CXCL12 -> CXCR4
- CXCL12 -> ITGB1
- CXCL12 -> SDC4
- CXCL13 -> ACKR4
- CXCL13 -> CCR10
- CXCL13 -> CXCR3
- CXCL13 -> CXCR5
- CXCL13 -> HTR2A
- CXCL13 -> OPRD1
- CXCL16 -> CXCR6
- CXCL1 -> CXCR1
- CXCL1 -> CXCR2
- CXCL1 -> DARC
- CXCL2 -> CXCR1
- CXCL2 -> CXCR2
- CXCL2 -> XCR1
- CXCL3 -> CXCR1
- CXCL3 -> CXCR2
- CXCL5 -> CXCR1
- CXCL5 -> CXCR2
- CXCL5 -> DARC
- CXCL6 -> CXCR1
- CXCL6 -> CXCR2
- CXCL9 -> CCR3
- CXCL9 -> CXCR3
- IL10 -> IL10RA
- IL10 -> IL10RB
- IL10 -> SIRPG
- IL11 -> IL11RA
- IL11 -> IL6ST
- IL12A -> CD28
- IL12A -> IL12RB1
- IL12A -> IL12RB2
- IL12B -> IL12RB1
- IL12B -> IL12RB2
- IL12B -> IL23R
- IL13 -> IL13RA1
- IL13 -> IL13RA2
- IL13 -> IL2RG
- IL13 -> IL4R
- IL15 -> IL15RA
- IL15 -> IL2RA
- IL15 -> IL2RB
- IL15 -> IL2RG
- IL16 -> CCR5
- IL16 -> CD4
- IL16 -> GRIN2C
- IL16 -> GRIN2D
- IL16 -> KCNA3
- IL16 -> KCND1
- IL16 -> KCND2
- IL16 -> KCNJ10
- IL16 -> KCNJ15
- IL16 -> KCNJ4
- IL17A -> IL17RA
- IL17A -> IL17RC
- IL17B -> IL17RB
- IL17F -> IL17RA
- IL18 -> CD48
- IL18 -> IL18R1
- IL18 -> IL18RAP
- IL18 -> IL1RAPL1
- IL18 -> IL1RL2
- IL19 -> IL20RA
- IL19 -> IL20RB
- IL1A -> IL1R1
- IL1A -> IL1R2
- IL1A -> IL1RAP
- IL1B -> ADRB2
- IL1B -> IL1R1
- IL1B -> IL1R2
- IL1B -> IL1RAP
- IL1F10 -> IL1R1
- IL1RN -> IL1R1
- IL1RN -> IL1R2
- IL1RN -> IL1RL2
- IL20 -> IL20RA
- IL20 -> IL20RB
- IL20 -> IL22RA1
- IL21 -> IL21R
- IL21 -> IL2RG
- IL22 -> IL10RA
- IL22 -> IL10RB
- IL22 -> IL21R
- IL22 -> IL22RA1
- IL22 -> IL22RA2
- IL23A -> IL12RB1
- IL23A -> IL23R
- IL24 -> IL20RA
- IL24 -> IL20RB
- IL24 -> IL22RA1
- IL25 -> IL17RB
- IL26 -> IL20RA
- IL27 -> IL27RA
- IL2 -> CD53
- IL2 -> GYPE
- IL2 -> IL2RA
- IL2 -> IL2RB
- IL2 -> IL2RG
- IL2 -> NGFR
- IL31 -> IL31RA
- IL31 -> OSMR
- IL34 -> CSF1R
- IL3 -> CSF2RB
- IL3 -> IL3RA
- IL4 -> CD53
- IL4 -> IL13RA1
- IL4 -> IL13RA2
- IL4 -> IL2RG
- IL4 -> IL4R
- IL5 -> CSF2RB
- IL5 -> IL5RA
- IL6 -> F3
- IL6 -> IL6R
- IL6 -> IL6ST
- IL7 -> IL2RG
- IL7 -> IL7R
- IL8 -> CD79A
- IL8 -> CXCR1
- IL8 -> CXCR2
- IL8 -> DARC
- IL8 -> KDR
- IL8 -> SDC1
- IL8 -> SDC2
- IL8 -> SDC3
- IL9 -> IL2RG
- IL9 -> IL9R
- PPBP -> CXCR1
- PPBP -> CXCR2
- PPBP -> DARC
- XCL1 -> XCR1
- CCL12 -> CCR2
- CXCL8 -> CXCR2
- CXCL8 -> CXCR1
- CCL26 -> CX3CR1
- CXCL1 -> NA
- CXCL5 -> NA
- PPBP -> NA
- CCL2 -> NA
- CCL3 -> NA
- CCL4 -> NA
- CCL5 -> NA
- CCL7 -> NA
- CCL11 -> NA
- CXCL8 -> NA
- CXCL10 -> NA
- CXCL12 -> NA

Ligand-side genes: CCL1 (C-C motif chemokine 1); CCL11 (Eotaxin); CCL12; CCL13 (C-C motif chemokine 13); CCL14 (C-C motif chemokine 14); CCL15 (C-C motif chemokine 15); CCL16 (C-C motif chemokine 16); CCL17 (C-C motif chemokine 17); CCL18 (C-C motif chemokine 18); CCL19 (C-C motif chemokine 19); CCL2 (C-C motif chemokine 2); CCL20 (C-C motif chemokine 20); CCL21 (C-C motif chemokine 21); CCL22 (C-C motif chemokine 22); CCL23 (C-C motif chemokine 23); CCL24 (C-C motif chemokine 24); CCL25 (C-C motif chemokine 25); CCL26 (C-C motif chemokine 26); CCL27 (C-C motif chemokine 27); CCL28 (C-C motif chemokine 28); CCL3 (C-C motif chemokine 3); CCL3L1 (C-C motif chemokine 3-like 1); CCL3L3; CCL4 (C-C motif chemokine 4); CCL5 (C-C motif chemokine 5); CCL7 (C-C motif chemokine 7); CCL8 (C-C motif chemokine 8); CX3CL1 (Fractalkine); CXCL1 (Growth-regulated alpha protein); CXCL10 (C-X-C motif chemokine 10); CXCL11 (C-X-C motif chemokine 11); CXCL12 (Stromal cell-derived factor 1); CXCL13 (C-X-C motif chemokine 13); CXCL16 (C-X-C motif chemokine 16); CXCL2 (C-X-C motif chemokine 2); CXCL3 (C-X-C motif chemokine 3); CXCL5 (C-X-C motif chemokine 5); CXCL6 (C-X-C motif chemokine 6); CXCL8 (Interleukin-8); CXCL9 (C-X-C motif chemokine 9); IL10 (Interleukin-10); IL11 (Interleukin-11); IL12A (Interleukin-12 subunit alpha); IL12B (Interleukin-12 subunit beta); IL13 (Interleukin-13); IL15 (Interleukin-15); IL16 (Pro-interleukin-16); IL17A (Interleukin-17A); IL17B (Interleukin-17B); IL17F (Interleukin-17F); IL18 (Interleukin-18); IL19 (Interleukin-19); IL1A (Interleukin-1 alpha); IL1B (Interleukin-1 beta); IL1F10 (Interleukin-1 family member 10); IL1RN (Interleukin-1 receptor antagonist protein); IL2 (Interleukin-2); IL20 (Interleukin-20); IL21 (Interleukin-21); IL22 (Interleukin-22); IL23A (Interleukin-23 subunit alpha); IL24 (Interleukin-24); IL25 (Interleukin-25); IL26 (Interleukin-26); IL27 (Interleukin-27 subunit alpha); IL3 (Interleukin-3); IL31 (Interleukin-31); IL34 (Interleukin-34); IL4 (Interleukin-4); IL5 (Interleukin-5); IL6 (Interleukin-6); IL7 (Interleukin-7); IL8; IL9 (Interleukin-9); PPBP (Platelet basic protein); XCL1 (Lymphotactin)
Receptor genes: ACKR2 (Atypical chemokine receptor 2); ACKR3 (Atypical chemokine receptor 3); ACKR4 (Atypical chemokine receptor 4); ADRB2 (Beta-2 adrenergic receptor); C14orf1; CCR1 (C-C chemokine receptor type 1); CCR10 (C-C chemokine receptor type 10); CCR2 (C-C chemokine receptor type 2); CCR3 (C-C chemokine receptor type 3); CCR4 (C-C chemokine receptor type 4); CCR5 (C-C chemokine receptor type 5); CCR6 (C-C chemokine receptor type 6); CCR7 (C-C chemokine receptor type 7); CCR8 (C-C chemokine receptor type 8); CCR9 (C-C chemokine receptor type 9); CCRL2 (C-C chemokine receptor-like 2); CD28 (T-cell-specific surface glycoprotein CD28); CD4 (T-cell surface glycoprotein CD4); CD48 (CD48 antigen); CD53 (Leukocyte surface antigen CD53); CD79A (B-cell antigen receptor complex-associated protein alpha chain); CSF1R (Macrophage colony-stimulating factor 1 receptor); CSF2RB (Cytokine receptor common subunit beta); CX3CR1 (CX3C chemokine receptor 1); CXCR1 (C-X-C chemokine receptor type 1); CXCR2 (C-X-C chemokine receptor type 2); CXCR3 (C-X-C chemokine receptor type 3); CXCR4 (C-X-C chemokine receptor type 4); CXCR5 (C-X-C chemokine receptor type 5); CXCR6 (C-X-C chemokine receptor type 6); DARC; F3 (Tissue factor); GPR75 (Probable G protein-coupled receptor 75); GRIN2C (Glutamate receptor ionotropic, NMDA 2C); GRIN2D (Glutamate receptor ionotropic, NMDA 2D); GYPE (Glycophorin-E); HRH4 (Histamine H4 receptor); HTR2A (5-hydroxytryptamine receptor 2A); IL10RA (Interleukin-10 receptor subunit alpha); IL10RB (Interleukin-10 receptor subunit beta); IL11RA (Interleukin-11 receptor subunit alpha); IL12RB1 (Interleukin-12 receptor subunit beta-1); IL12RB2 (Interleukin-12 receptor subunit beta-2); IL13RA1 (Interleukin-13 receptor subunit alpha-1); IL13RA2 (Interleukin-13 receptor subunit alpha-2); IL15RA (Interleukin-15 receptor subunit alpha); IL17RA (Interleukin-17 receptor A); IL17RB (Interleukin-17 receptor B); IL17RC (Interleukin-17 receptor C); IL18R1 (Interleukin-18 receptor 1); IL18RAP (Interleukin-18 receptor accessory protein); IL1R1 (Interleukin-1 receptor type 1); IL1R2 (Interleukin-1 receptor type 2); IL1RAP (Interleukin-1 receptor accessory protein); IL1RAPL1 (Interleukin-1 receptor accessory protein-like 1); IL1RL2 (Interleukin-1 receptor-like 2); IL20RA (Interleukin-20 receptor subunit alpha); IL20RB (Interleukin-20 receptor subunit beta); IL21R (Interleukin-21 receptor); IL22RA1 (Interleukin-22 receptor subunit alpha-1); IL22RA2 (Interleukin-22 receptor subunit alpha-2); IL23R (Interleukin-23 receptor); IL27RA (Interleukin-27 receptor subunit alpha); IL2RA (Interleukin-2 receptor subunit alpha); IL2RB (Interleukin-2 receptor subunit beta); IL2RG (Cytokine receptor common subunit gamma); IL31RA (Interleukin-31 receptor subunit alpha); IL3RA (Interleukin-3 receptor subunit alpha); IL4R (Interleukin-4 receptor subunit alpha); IL5RA (Interleukin-5 receptor subunit alpha); IL6R (Interleukin-6 receptor subunit alpha); IL6ST (Interleukin-6 receptor subunit beta); IL7R (Interleukin-7 receptor subunit alpha); IL9R (Interleukin-9 receptor); ITGB1 (Integrin beta-1); KCNA3 (Potassium voltage-gated channel subfamily A member 3); KCND1 (A-type voltage-gated potassium channel KCND1); KCND2 (A-type voltage-gated potassium channel KCND2); KCNJ10 (ATP-sensitive inward rectifier potassium channel 10); KCNJ15 (ATP-sensitive inward rectifier potassium channel 15); KCNJ4 (Inward rectifier potassium channel 4); KDR (Vascular endothelial growth factor receptor 2); NA; NGFR (Tumor necrosis factor receptor superfamily member 16); OPRD1 (Delta-type opioid receptor); OSMR (Oncostatin-M-specific receptor subunit beta); SDC1 (Syndecan-1); SDC2 (Syndecan-2); SDC3 (Syndecan-3); SDC4 (Syndecan-4); SIRPG (Signal-regulatory protein gamma); XCR1 (Chemokine XC receptor 1)